Betaine--homocysteine S-methyltransferase 1 (gene BHMT, UniProt Q93088, HMDBP00559, locus 5q14.1)

Organism: Homo sapiens
EC: 2.1.1.5
Location: Cytoplasm
General function: Involved in zinc ion binding
Specific function: Involved in the regulation of homocysteine metabolism. Converts betaine and homocysteine to dimethylglycine and methionine, respectively. This reaction is also required for the irreversible oxidation of choline.
Domains: S-methyl_trans (PF02574)

Reactions
reaction R02821 (experimental data)

Pathways
3-Phosphoglycerate dehydrogenase deficiency (SMP00721); betaine degradation; Cystathionine Beta-Synthase Deficiency (SMP00177); Cysteine and methionine metabolism (map00270); Dihydropyrimidine Dehydrogenase Deficiency (DHPD) (SMP00179); Dimethylglycine Dehydrogenase Deficiency (SMP00484); Dimethylglycine Dehydrogenase Deficiency (SMP00242); Glycine N-methyltransferase Deficiency (SMP00222); Glycine, serine and threonine metabolism (map00260); Glycine, serine and threonine metabolism (map00260); Glycine, serine and threonine metabolism (map00260); Homocystinuria-megaloblastic anemia due to defect in cobalamin metabolism, cblG complementation type (SMP00570); Hyperglycinemia, non-ketotic (SMP00485); Hypermethioninemia (SMP00341); L-methionine biosynthesis via de novo pathway; Methionine Adenosyltransferase Deficiency (SMP00221); Methionine Metabolism (SMP00033); Methylenetetrahydrofolate Reductase Deficiency (MTHFRD) (SMP00340); Non Ketotic Hyperglycinemia (SMP00223); S-Adenosylhomocysteine (SAH) Hydrolase Deficiency (SMP00214); Sarcosine Oncometabolite Pathway (SMP02313); Sarcosinemia (SMP00244)

Associated metabolites
Homocysteine; L-Methionine (PMID 16920841, 16396637, 17513393, 17350061, 17389618); Betaine; Dimethylglycine; Spermine; Spermidine; Norspermidine; N1-Acetylspermine; Putrescine; Citric acid (PMID 17139284, 17016423)

Gene Ontology
Biological process: cellular nitrogen compound metabolic process; amino-acid betaine catabolic process; methionine biosynthetic process; protein methylation; regulation of homocysteine metabolic process; sulfur amino acid metabolic process
Cellular component: protein complex; cytosol
Component: intracellular part; cytoplasm; cell part
Function: cation binding; betaine-homocysteine s-methyltransferase activity; ion binding; s-methyltransferase activity; homocysteine s-methyltransferase activity; methyltransferase activity; catalytic activity; transferase activity, transferring one-carbon groups; metal ion binding; transition metal ion binding; zinc ion binding; binding; transferase activity
Molecular function: homocysteine S-methyltransferase activity; betaine-homocysteine S-methyltransferase activity; zinc ion binding; metal ion binding
Process: cellular metabolic process; metabolic process; methionine biosynthetic process; cellular amino acid and derivative metabolic process; cellular amino acid metabolic process; sulfur amino acid metabolic process; sulfur amino acid biosynthetic process

References
PMID 15489334, PMID 8798461, PMID 10075673, PMID 9281325, PMID 9681996, PMID 12220488, PMID 12818402